GBAF (SWI/SNF) ATP-dependent chromatin remodeling complex, ACTL6A-BICRAL-SMARCA2 variant
Organism: Mus musculus
Complex Portal accession: CPX-4204
Also called: GBAF complex; non-canonical SWI/SNF complex; non-canonical BAF complex; mammalian SWI/SNF complex; GBAF ATP-dependent chromatin remodeling complex; SWI/SNF ATP-dependent chromatin remodelling complex; GBAF chromatin remodeling complex; SWI/SNF complex; SWItch/Sucrose Non-Fermentable complex; BAF complex; BRG1-associated factors complex; mSWI/SNF complex; GLTSCR1L-containing chromatin remodeling complex; ncBAF complex; non-canonical BRD9-containing BAF chromatin remodeling complex

An ATP-dependent chromatin remodeling complex that is predominately recruited to Ctcf (Q61164), Klf4 (Q60793) and Sp5-dependent targets sites, promoters and enhancers, depending on cell type. Targeted to chromatin, especially to H3K27ac, H3K4me1 and H3K4me3 markers, via by the bromo domain of its BRD9 subunit. Recruitment may be aided by Brd4 (Q9ESU6), especially in embryonic stem cells (ESC). Acts predominantly as a transcriptional activator that regulates tissue development, cell differentiation and cell proliferation and maintains naive pluripotency in ESC.

Properties: The SWI/SNF complexes have been reported as consisting of 8 to 14 subunits. It is likely that the two ATPases, Smarca2/Brm and Smarca4/Brg1, do not co-occur in the same complex. It is unclear if the 3 Bcl7 protein occur in the same complex or form further variants. May contain 2 instances of subunit Smarcc1. Closely related to Bicra (Gltscr1) variant (CPX-4202). Distinguished from the canonical SWI/SNF complexes by the inclusion of Bcl7a/b/c, Bicral, Brd9 and Ss18 and lack of canonical core subunits Arid1a/b (A2BH40/E9Q4N7), Dpf2 (Q61103), Smarcb1 (Q9Z0H3), or Smarce1 (O54941).

Gene Ontology: GBAF complex (GO:0140288); chromatin remodeling (GO:0006338); ATPase activity (GO:0016887); chromatin (GO:0000785); ATP binding (GO:0005524); negative regulation of cell differentiation (GO:0045596); regulation of transcription from RNA polymerase II promoter (GO:0006357); positive regulation of stem cell population maintenance (GO:1902459); positive regulation of cell population proliferation (GO:0008284); ATPase-dependent chromatin remodeler activity (GO:0140658)

Components:
- Bcl7c (B-cell CLL/lymphoma 7 protein family member C, UniProt O08664)
- Actb (Actin, cytoplasmic 1, UniProt P60710)
- Smarcc1 (SWI/SNF complex subunit SMARCC1, UniProt P97496)
- Brd9 (Bromodomain-containing protein 9, UniProt Q3UQU0)
- Smarcd1 (SWI/SNF-related matrix-associated actin-dependent regulator of chromatin subfamily D member 1, UniProt Q61466)
- Ss18 (Protein SSXT, UniProt Q62280)
- Smarca2 (SWI/SNF-related matrix-associated actin-dependent regulator of chromatin subfamily A member 2, UniProt Q6DIC0)
- Bicral (BRD4-interacting chromatin-remodeling complex-associated protein-like, UniProt Q8CHH5)
- Bcl7b (B-cell CLL/lymphoma 7 protein family member B, UniProt Q921K9)
- Bcl7a (B-cell CLL/lymphoma 7 protein family member A, UniProt Q9CXE2)
- Actl6a (Actin-like protein 6A, UniProt Q9Z2N8)

EC: 3.6.4
Evidence: biological system reconstruction evidence based on inference from background scientific knowledge used in manual assertion (ECO:0005547)
References: PMID 11790558, PMID 23644491, PMID 9843504, PMID 28408647, PMID 30397315, PMID 12620226, PMID 29374058, PMID 30510198, PMID PPR59167